# Pyogenic sterile arthritis, pyoderma gangrenosum, and acne syndrome
KEGG disease H00287
Category: Immune system disease

Pyogenic sterile arthritis, pyoderma gangrenosum, and acne (PAPA) syndrome is a rare autoimflammatory disease with early onset, developing erosive arthritis. It is inherited in an autosomal dominant fashion. Patients typically develop cystic acne, abscesses and cutaneous ulcers, including pyoderma gangrenosum-like lesions. PAPA syndrome is caused by gain-of function mutations in PSTPIP1, a protein capable of associating with pyrin. Mutated PSTPIP1 reduces the inhibitory role of pyrin on inflammasome activation and therefore, potentiates the IL-1beta pathway. Elevated TNFalpha levels are also described.

Genes
PSTPIP1 (proline-serine-threonine phosphatase interacting protein 1)

Pathways
NOD-like receptor signaling pathway (hsa04621)

Networks
NLR signaling (nt06521)

Classification
Human diseases in ICD-11 classification > 04 Diseases of the immune system > Autoinflammatory disorders > 4A60  Monogenic autoinflammatory syndromes
Pathway-based classification of diseases > Immune system > nt06521  NLR signaling

Cross-references
ICD-11: 4A60.Y
MeSH: C536253
OMIM: 604416

References
Lindor NM et al. A new autosomal dominant disorder of pyogenic sterile arthritis, pyoderma gangrenosum, and acne: PAPA syndrome. Mayo Clin Proc 72:611-5 (1997) PMID:9212761
Veillette A et al. PEST family phosphatases in immunity, autoimmunity, and autoinflammatory disorders. Immunol Rev 228:312-24 (2009) PMID:19290936 [gene]
Wise CA et al. Mutations in CD2BP1 disrupt binding to PTP PEST and are responsible for PAPA syndrome, an autoinflammatory disorder. Hum Mol Genet 11:961-9 (2002) PMID:11971877 [gene]
